Mianserin
organism not stated, Comparative Toxicogenomics Database, MeSH D008803

Mianserin results in decreased susceptibility to protein:
- OXT (PMID 8001637)

Interactions in context:
- Mianserin binds to and results in decreased activity of HRH1 protein (PMID 7650688)
- Mianserin binds to and results in decreased activity of HTR2A protein (PMID 10764922, 7673653, 8748049)
- Mianserin binds to and results in decreased activity of HTR2C protein (PMID 15213358, 7673653, 8386235)
